Icariin-targeted genes related to the top 5 shared KEGG pathways
The shared KEGG pathways between icariin-targeted genes and osteoporosis. Tao Yu, et al. Aging (Albany NY). 2020 May 15;12(9):8191-8201. PMC7244047, F5

Icariin-targeted genes related to the top 5 shared KEGG pathways. (A) Icariin-targeted genes related to Toll-like receptor pro-inflammatory signaling: (1) PI3K-Akt signaling, (2) NF-kB, and (3) MAPK signaling pathway. (B) Icariin-targeted genes related to Adipocytokine signaling, and insulin resistance. (C) Icariin-targeted genes related to Neurotrophin signaling regulating cell survival and apoptosis. (4) JNK signaling pathway is involved in the process. (D) Icariin-targeted genes related to NOD-like receptor signaling pathway. (2) NF-kB, and (3) MAPK signaling pro-inflammatory pathways are involved. (E) Icariin-targeted genes related to B cell receptor signaling. (2) NF-kB pathway is involved, regulating B cell ontogeny, autoimmunity anergy, and immune responses.

Possible Homo sapiens genes, matched automatically to the figure's text: JAK1, JAK2, JAK3, TYK2, AKT2, AKT3, AKT1, TFF1, GC
